NGF-TrkA complex

Organism: Homo sapiens

Subunits:
Beta-nerve growth factor (NGF, UniProt P01138). Nerve growth factor is important for the development and maintenance of the sympathetic and sensory nervous systems. Extracellular ligand for the NTRK1 and NGFR receptors, activates cellular signaling cascades through those receptor tyrosine kinase to regulate neuronal proliferation, differentiation and survival. Inhibits metalloproteinase dependent proteolysis of platelet glycoprotein VI (PubMed:20164177).
High affinity nerve growth factor receptor (NTRK1, UniProt P04629), EC 2.7.10.1. Required for high-affinity binding to nerve growth factor (NGF), neurotrophin-3 and neurotrophin-4/5 but not brain- derived neurotrophic factor (BDNF). Known substrates for the Trk receptors are SHC1, PI 3-kinase, and PLC-gamma-1. Has a crucial role in the development and function of the nociceptive reception system as well as establishment of thermal regulation via sweating. Activates ERK1 by either SHC1- or PLC-gamma-1-dependent signaling pathway